# SP5 (Sp5 transcription factor)

Organism: Homo sapiens
Source: CollecTRI2
Regulator class: DNA-binding transcription factor
Content: signed links from curated resources and from text mining of abstracts (ExTRI2); counts in brackets are statements of an increase or a decrease

Activated targets (3):
- BAMBI (BMP and activin membrane bound inhibitor): ExTRI2 (2 up, 0 down); PMID 37596430
- DCTN6 (dynactin subunit 6): ExTRI2 (2 up, 0 down); PMID 29456745
- NANOG (Nanog homeobox): ExTRI2 (2 up, 0 down); PMID 28961274

Repressed targets (1):
- CDKN1A (cyclin dependent kinase inhibitor 1A): ExTRI2, NTNU Curated (0 up, 4 down); PMID 17090534, 34245919

Targets with no sign in the literature, given a positive sign by the database's default rules (2):
- ZIC4 (Zic family zinc finger 4): ExTRI2; PMID 36563144
- CSRNP1 (cysteine and serine rich nuclear protein 1): ExTRI2; PMID 33465092
